# TIM22 core complex (AGK, TIMM22, TIMM29), mitochondrial

Organism: Homo sapiens
Source: CORUM
Cell line: HEK293T mitochondria
Purification: far western blotting; mass spectrometry studies of complexes; blue native page
Reference: PMID 33125709

The translocase of the inner membrane 22 (TIM22) is a multi-subunit molecular machine specialized for the translocation of hydrophobic, multi-transmembrane-spanning proteins with internal targeting signals into the inner mitochondrial membrane. Chaperone complex contact sites within TIM29, TIM22 and AGK indicate that the small TIM chaperones have multiple docking sites within the core complex.

Subunits (3):
- AGK (acylglycerol kinase): Acylglycerol kinase, mitochondrial
- TIMM22 (translocase of inner mitochondrial membrane 22): Mitochondrial import inner membrane translocase subunit Tim22
- TIMM29 (translocase of inner mitochondrial membrane 29): Mitochondrial import inner membrane translocase subunit Tim29

Functions: mitochondrion; mitochondrial inner membrane; protein targeting to mitochondrion; mitochondrial transport; TIM22 mitochondrial import inner membrane insertion complex; protein transmembrane transport
